MNXR130914: chymase

Reaction: angiotensin I + H2O = Histidinyl-Arginine + angiotensin II
Not balanced or not checked.
Compounds:
- angiotensin I (MNXM10710; chebi:147350), C62H89N17O14, charge 0, SMILES CC[C@H](C)[C@H](NC(=O)[C@H](CC1=CC=C(O)C=C1)NC(=O)[C@@H](NC(=O)[C@H](CCCNC(N)=[NH2+])NC(=O)[C@@H]([NH3+])CC(=O)[O-])C(C)C)C(=O)N[C@@H](CC1=CN=CN1)C(=O)N1CCC[C@H]1C(=O)N[C@@H](CC1=CC=CC=C1)C(=O)N[C@@H](CC1=CNC=N1)C(=O)N[C@@H](CC(C)C)C(=O)[O-]
- H2O (WATER; mnx:WATER), H2O, charge 0, SMILES [H]O[H]
- Histidinyl-Arginine (MNXM1364613; chebi:179521), C12H21N7O3, charge 0, SMILES NC(N)=NCCCC(NC(=O)C(N)CC1=CN=CN1)C(=O)O
- angiotensin II (MNXM3036; chebi:58506), C50H71N13O12, charge 0, SMILES CC[C@H](C)[C@H](NC(=O)[C@H](CC1=CC=C(O)C=C1)NC(=O)[C@@H](NC(=O)[C@H](CCCNC(N)=[NH2+])NC(=O)[C@@H]([NH3+])CC(=O)[O-])C(C)C)C(=O)N[C@@H](CC1=CN=CN1)C(=O)N1CCC[C@H]1C(=O)N[C@@H](CC1=CC=CC=C1)C(=O)[O-]
EC numbers: 3.4.21.39 (chymase)

The same reaction in each source database:
- SABIO-RK 11919: H2O + Angiotensin I = Angiotensin II + His-Arg
